Relations of Homo sapiens ZNF552 in Comparative Toxicogenomics Database, through Pathway Commons
This database curates links between chemicals and genes. Its gene-to-gene pairs are inferred by rule, often only because both genes are linked to the same chemical, so the cited papers may not show a direct effect.

ZNF552 is affected by 3-methylcholanthrene [PMID 20348232]; Arsenic [PMID 25304211]; Arsenic Trioxide [PMID 25258189]; Lactic Acid [PMID 30851411]; Resveratrol [PMID 23557933]; Selenium [PMID 19244175]; acrylamide [PMID 32763439]; benzo[a]pyrene [PMID 27901495]; cadmium atom [PMID 24376830]; cyclosporin A [PMID 20106945, 25562108, 27989131]; doxorubicin [PMID 29803840]; iron dichloride [PMID 35984750]; leflunomide [PMID 28988120]; paracetamol [PMID 29067470]; quercetin [PMID 21632981]; resorcinol [PMID 22623647]; rotenone [PMID 29955902]; urethane [PMID 28818685]; valproic acid [PMID 23179753].
ZNF552 is in a complex with AHR.